Curated chemical-gene interactions, Comparative Toxicogenomics Database
Organism: Mus musculus

The compound binds to protein:
- Fyn (PMID 21501596)

Interactions in context:
- the compound inhibits the reaction [7,8-Dihydro-7,8-dihydroxybenzo(a)pyrene 9,10-oxide results in increased phosphorylation of AKT1 protein] (PMID 21501596)
- the compound inhibits the reaction [Cadmium Chloride results in increased expression of AVP mRNA] (PMID 31014900)
- the compound inhibits the reaction [Cadmium Chloride results in decreased expression of CREM protein] (PMID 31014900)
- the compound inhibits the reaction [Cadmium Chloride results in decreased expression of CYP11A1 protein] (PMID 31014900)
- the compound inhibits the reaction [Cadmium Chloride results in increased secretion of FSHB protein] (PMID 31014900)
- the compound inhibits the reaction [Cadmium Chloride results in decreased expression of FSHR mRNA] (PMID 31014900)
- [the compound binds to FYN protein] which results in decreased activity of FYN protein (PMID 21501596)
- the compound inhibits the reaction [7,8-Dihydro-7,8-dihydroxybenzo(a)pyrene 9,10-oxide results in increased activity of FYN protein] (PMID 21501596)
- the compound inhibits the reaction [Cadmium Chloride results in increased expression of GNRH1 mRNA] (PMID 31014900)
- the compound inhibits the reaction [Cadmium Chloride results in decreased expression of HSD3B protein] (PMID 31014900)
- the compound inhibits the reaction [Cadmium Chloride results in increased expression of KISS1 mRNA] (PMID 31014900)
- [the compound co-treated with Cadmium Chloride] results in increased secretion of LHB protein (PMID 31014900)
- the compound inhibits the reaction [7,8-Dihydro-7,8-dihydroxybenzo(a)pyrene 9,10-oxide results in increased phosphorylation of MAP2K4 protein] (PMID 21501596)
- the compound inhibits the reaction [7,8-Dihydro-7,8-dihydroxybenzo(a)pyrene 9,10-oxide results in increased phosphorylation of MAPK1 protein] (PMID 21501596)
- the compound inhibits the reaction [7,8-Dihydro-7,8-dihydroxybenzo(a)pyrene 9,10-oxide results in increased phosphorylation of MAPK3 protein] (PMID 21501596)
- the compound inhibits the reaction [Cadmium Chloride results in decreased expression of PRKACA protein] (PMID 31014900)
- the compound inhibits the reaction [7,8-Dihydro-7,8-dihydroxybenzo(a)pyrene 9,10-oxide results in increased expression of PTGS2 mRNA] (PMID 21501596)
- the compound inhibits the reaction [7,8-Dihydro-7,8-dihydroxybenzo(a)pyrene 9,10-oxide results in increased expression of PTGS2 protein] (PMID 21501596)
- the compound inhibits the reaction [Cadmium Chloride results in decreased expression of STAR protein] (PMID 31014900)

Effects on cell and tissue processes:
- the compound inhibits the reaction [Cadmium Chloride results in increased testosterone secretion], in Serum (PMID 31014900)

Compound: cyanidin-3-O-beta-glucopyranoside (MeSH C462279)
